Pathway figure: Schematic of estrogen metabolic pathway
Paper: Relationship of Serum Estrogens and Metabolites with Area and Volume Mammographic Densities. Gretchen L. Gierach, et al. Horm Cancer. ;6(0):107-119. PMC4558904, F1

Caption: Schematic of estrogen metabolic pathway [].
